# Loxapine succinate (USP)
KEGG drug D00794
Also called: Loxitane (TN)

[Properties]
Formula: C18H18ClN3O. C4H6O4
Exact mass: 445.1404
Mol weight: 445.89

[Efficacy]
Minor tranquilizer, Dopamine D2 receptor antagonist, Serotonin receptor antagonist

[Diseases]
Schizophrenia

[Targets]
DRD2
HTR2A

[Pathways of the targets]
Neuroactive ligand-receptor interaction (hsa04080)
Serotonergic synapse (hsa04726)
Dopaminergic synapse (hsa04728)

[Metabolism]
Enzyme: CYP1A2, CYP3A4, CYP2D6

[Class]
Neuropsychiatric agent
DG01478  Dopamine antagonist
DG01474  Dopamine D2-receptor antagonist
Metabolizing enzyme substrate
DG01892  CYP1A2 substrate
DG01644  CYP2D6 substrate
DG01633  CYP3A/CYP3A4 substrate
DG02913  CYP3A4 substrate

[Classification]
Anatomical Therapeutic Chemical (ATC) classification > N NERVOUS SYSTEM > N05 PSYCHOLEPTICS > N05A ANTIPSYCHOTICS > N05AH Diazepines, oxazepines, thiazepines and oxepines > N05AH01 Loxapine
USP drug classification > Antipsychotics > 1st Generation/Typical > Loxapine
Drug groups > Neuropsychiatric agent > DG01478  Dopamine antagonist > DG01474  Dopamine D2-receptor antagonist > DG00897  Loxapine
Drug groups > Metabolizing enzyme substrate > DG01892  CYP1A2 substrate > DG00897  Loxapine
Drug groups > Metabolizing enzyme substrate > DG01644  CYP2D6 substrate > DG00897  Loxapine
Drug groups > Metabolizing enzyme substrate > DG01633  CYP3A/CYP3A4 substrate > DG02913  CYP3A4 substrate > DG00897  Loxapine
Target-based classification of drugs > G Protein-coupled receptors > Rhodopsin family > Dopamine > DRD2
Target-based classification of drugs > G Protein-coupled receptors > Rhodopsin family > Serotonin > HTR2A
Drug metabolizing enzymes and transporters [br08309.html] > Drug metabolizing enzymes

[Comment]
ATC code: N05AH01
Chemical structure group: DG00897
Product (DG00897): D02340<US> D00794<US>

[Cross-references]
CAS: 27833-64-3
PubChem: 7847859
ChEBI: 6549
LigandBox: D00794
J-GLOBAL: J262.621G
